Glycine biosynthesis in Escherichia coli O17:K52:H18 (strain UMN026 / ExPEC)

Class: Amino-acid biosynthesis

Sub-pathway: glycine from L-serine
Step 1 of 1: Serine hydroxymethyltransferase, gene glyA (ECUMN_2871), UniProt B7N6D8, EC 2.1.2.1
  (6R)-5,10-methylene-5,6,7,8-tetrahydrofolate + glycine + H2O = (6S)-5,6,7,8-tetrahydrofolate + L-serine [RHEA:15481]
  Cofactors: pyridoxal 5'-phosphate
  Location: Cytoplasm
  Function: Catalyzes the reversible interconversion of serine and glycine with tetrahydrofolate (THF) serving as the one-carbon carrier. This reaction serves as the major source of one-carbon groups required for the biosynthesis of purines, thymidylate, methionine, and other important biomolecules. Also exhibits THF-independent aldolase activity toward beta-hydroxyamino acids, producing glycine and aldehydes, via a retro-aldol mechanism.
  Evidence for the pathway: by sequence model
